PGD
Type: protein
Organism: Homo sapiens
Identifier: P52209
Protein name: 6-phosphogluconate dehydrogenase, decarboxylating

Targets:
PGD up-regulates the quantity of D-ribulose 5-phosphate (small molecule) by chemical modification. PMID 34775382
PGD up-regulates the quantity of NADPH(4-) (small molecule) by chemical modification. PMID 24769394
PGD down-regulates the quantity of 6-phospho-D-gluconate (small molecule) by chemical modification. PMID 34775382
PGD down-regulates the quantity of NADP(3-) (small molecule) by chemical modification. PMID 34775382